CNTN1
Organism: Homo sapiens

Complexes listed under this subunit:
PTPRZ1 x2, CNTN1 x2 [PDB; PDB:3s97]
CNTN1_CNTNAP1: CNTNAP1, CNTN1 [CellChatDB, Cellinker]